Organism: Homo sapiens
Source: UniProt keyword, keyword

Members (8):
- AGL, AKT1, AKT2, GBE1, GYG1, GYG2, GYS1, GYS2

Category: Glycogen biosynthesis